RANGRF: pathway-derived functional interactions
Reactome functional interaction network. Organism: Homo sapiens.

- RANGRF acts on [activation] CALM3, SCN1B, SCN5A.
- RANGRF acts on and is inhibited (-) by [activation, inhibition] CAMK2A, CAMK2B, CAMK2D, CAMK2G.
- RANGRF is functionally linked, without direction, to [same reaction] FGF11, FGF12, FGF13, FGF14.